MNXR118848: reaction in the MetaNetX namespace

Reaction: 2,22,25-trideoxyecdysone (MNXM6663) + a reduced flavin (MNXM728238) + O2 (MNXM735438) = 2,22-dideoxyecdysone (MNXM6852) + an oxidized flavin (MNXM729100) + H2O (WATER)
Not balanced or not checked.
Compounds:
- 2,22,25-trideoxyecdysone (MNXM6663; chebi:19290), C27H44O3, charge 0, SMILES CC(C)CCC[C@@H](C)[C@H]1CC[C@@]2(O)C3=CC(=O)[C@@H]4C[C@@H](O)CC[C@]4(C)[C@H]3CC[C@]12C
- a reduced flavin (MNXM728238; chebi:62787), C12H11N4O2*, charge 0, SMILES [*]N1C2=CC(C)=C(C)C=C2NC2=C1NC(=O)NC2=O
- O2 (MNXM735438; chebi:15379), O2, charge 0, SMILES O=O
- 2,22-dideoxyecdysone (MNXM6852; chebi:80530), C27H44O4, charge 0, SMILES C[C@H](CCCC(C)(C)O)[C@H]1CC[C@@]2(O)C3=CC(=O)[C@@H]4C[C@@H](O)CC[C@]4(C)[C@H]3CC[C@]12C
- an oxidized flavin (MNXM729100; chebi:60531), C12H8N4O2*, charge -1, SMILES [*]N1C2=CC(C)=C(C)C=C2N=C2C(=O)[N-]C(=O)N=C21
- H2O (WATER; mnx:WATER), H2O, charge 0, SMILES [H]O[H]
EC numbers: 1.14.14

The same reaction in each source database:
- MetaCyc RXN-14677: 2,22,25-trideoxyecdysone + a reduced [NADPH-hemoprotein reductase] + dioxygen => 2,22-dideoxyecdysone + an oxidized [NADPH-hemoprotein reductase] + H2O
